Kinetic measurements of one enzymatic reaction
Homo sapiens: beta-glucosidase (EC 3.2.1.21), GBA3 (Q9H227). Source: Functional expression of human liver cytosolic b-glucosidase in Pichia pastoris (PMID 11784319).
  - forward direction; tissue liver; rate law Michaelis-Menten; recombinant; pH 6.5, 37 °C; Km(7-O-beta-D-Glucosyl-5,7,4'-trihydroxyflavone) 0.0215 ± 0.0016 M, specific enz. activity 2.167e-05 mol s^-1 g^-1, concentration(7-O-beta-D-Glucosyl-5,7,4'-trihydroxyflavone) 0.0002 M, kcat 1.53 ± 0.05 s^-1, kcat/Km(7-O-beta-D-Glucosyl-5,7,4'-trihydroxyflavone) 7.1e+04 M^-1 s^-1
Homo sapiens: beta-glucosidase (EC 3.2.1.21), GBA3 (Q9H227). Source: Substrate (aglycone) specificity of human cytosolic beta-glucosidase (PMID 12667141).
  - forward direction
Homo sapiens: beta-glucosidase (EC 3.2.1.21), GBA3 (Q9H227). Source: The crystal structure of human cytosolic beta-glucosidase unravels the substrate aglycone specificity of a family 1 glycoside hydrolase (PMID 17555766).
  - forward direction; recombinant; pH 6.5, 37 °C; specific enz. activity 1.35e-05 katal g^-1, kcat 0.77 ± 0.03 s^-1, Km(7-O-beta-D-Glucosyl-5,7,4'-trihydroxyflavone) 1.84e-05 ± 2.3e-06 M, kcat/Km(7-O-beta-D-Glucosyl-5,7,4'-trihydroxyflavone) 4.18e+04 M^-1 s^-1, concentration(7-O-beta-D-Glucosyl-5,7,4'-trihydroxyflavone) 1e-05 to 0.0005 M
  - forward direction

Reaction: H2O + 7-O-beta-D-Glucosyl-5,7,4'-trihydroxyflavone <-> beta-D-Glucose + Apigenin (SABIO-RK)